HCRTR2 (hypocretin (orexin) receptor 2)
Signalling relations curated in SPIKE. Organism: Homo sapiens.

Member of: Rhodopsin-beta (family)